Curated chemical-gene interactions, Comparative Toxicogenomics Database
Organism: organism not stated

The compound results in decreased susceptibility to protein:
- TNF (PMID 23348408)

Compound: patchouli alcohol (MeSH C052983)
